Enzyme: long-chain fatty acid adenylase/transferase FadD23
EC 6.2.1.57
Class: Ligases > Forming carbon-sulfur bonds > Acid-thiol ligases
Systematic name: palmitate:holo-[(hydroxy)phthioceranic acid synthase] ligase
Also called: fadD23 (gene name); long-chain fatty acid adenylyltransferase FadD23

## Reaction
* (1) ATP + stearate + a holo-[(hydroxy)phthioceranic acid synthase] = AMP + diphosphate + a stearoyl-[(hydroxy)phthioceranic acid synthase] (overall reaction)
* (1a) ATP + stearate = diphosphate + (stearoyl)adenylate
* (1b) (stearoyl)adenylate + a holo-[(hydroxy)phthioceranic acid synthase] = AMP + a stearoyl-[(hydroxy)phthioceranic acid synthase]
* (2) ATP + palmitate + a holo-[(hydroxy)phthioceranic acid synthase] = AMP + diphosphate + a palmitoyl-[(hydroxy)phthioceranic acid synthase] (overall reaction)
* (2a) ATP + palmitate = diphosphate + (palmitoyl)adenylate
* (2b) (palmitoyl)adenylate + a holo-[(hydroxy)phthioceranic acid synthase] = AMP + a palmitoyl-[(hydroxy)phthioceranic acid synthase]

## Reactions in KEGG
* (Stearoyl)adenylate + Peptidyl-carrier protein <=> AMP + Stearoyl-[(hydroxy)phthioceranic acid synthase] (R12394)
* ATP + Octadecanoic acid + Peptidyl-carrier protein <=> AMP + Diphosphate + Stearoyl-[(hydroxy)phthioceranic acid synthase] (R12395)
* (Palmitoyl)adenylate + Peptidyl-carrier protein <=> AMP + Palmitoyl-[(hydroxy)phthioceranic acid synthase] (R12397)
* ATP + Hexadecanoic acid + Peptidyl-carrier protein <=> AMP + Diphosphate + Palmitoyl-[(hydroxy)phthioceranic acid synthase] (R12398)
* ATP + Octadecanoic acid <=> Diphosphate + (Stearoyl)adenylate (R12393)
* ATP + Hexadecanoic acid <=> Diphosphate + (Palmitoyl)adenylate (R12396)

## Substrates
* ATP; stearate; holo-[(hydroxy)phthioceranic acid synthase]; (stearoyl)adenylate; palmitate; (palmitoyl)adenylate

## Products
* AMP; diphosphate; stearoyl-[(hydroxy)phthioceranic acid synthase]; (stearoyl)adenylate; palmitoyl-[(hydroxy)phthioceranic acid synthase]; (palmitoyl)adenylate

## Comment
* This mycobacterial enzyme activates palmitate and stearate by adenylation, followed by their loading onto the polyketide synthase EC 2.3.1.287, phthioceranic/hydroxyphthioceranic acid synthase.

## Orthologs
* long-chain fatty acid adenylase/transferase FadD23 (fadD23, K12425)

## History
* EC 6.2.1.57 created 2019

## References
* Gokhale RS et al. Versatile polyketide enzymatic machinery for the biosynthesis of complex mycobacterial lipids. Nat Prod Rep 24:267-77 (2007) PMID:17389997
* Lynett J and Stokes RW. Selection of transposon mutants of Mycobacterium tuberculosis with increased macrophage infectivity identifies fadD23 to be involved in sulfolipid production  and association with macrophages. Microbiology 153:3133-40 (2007) PMID:17768256
